Reaction: a 1-stearoyl 2-acyl-[glycerolipid] (MNXM148705) + 2 a reduced ferredoxin [iron-sulfur] cluster (MNXM169) + 2 H(+) (MNXM1) + O2 (MNXM735438) = 2 an oxidized ferredoxin [iron-sulfur] cluster (MNXM178) + a 1-oleoyl 2-acyl-[glycerolipid] (MNXM728805) + 2 H2O (WATER)
Mass and charge balanced.

The same reaction in each source database:
- MetaCyc: a 1-stearoyl 2-acyl-[glycerolipid] + 2 a reduced ferredoxin [iron-sulfur] cluster + dioxygen + 2 H+ => a 1-oleoyl 2-acyl-[glycerolipid] + 2 an oxidized ferredoxin [iron-sulfur] cluster + 2 H2O

Names: sn-1 stearoyl-lipid 9-desaturase
EC numbers: 1.14.19.28 (sn-1 stearoyl-lipid 9-desaturase)
Source identifiers: MetaCyc RXN-16387
MetaNetX MNXR120048
